YPK9 (SGD:S000005817)
Organism: Saccharomyces cerevisiae S288C
Type: Gene Ontology causal activity model

Annotated activities:
- YPK9 has P-type ion transporter activity [PMID 9224683]
- YPK9 acts in transmembrane transport [PMID 9224683]
Other statements:
- YPK9 (located in fungal-type vacuole membrane) [PMID 19182805]
- YPK9 (located in vacuole-mitochondrion membrane contact site) [PMID 25026036]